An enzyme class
Reactions measured:
- Raffinose + 1-alpha-D-Galactosyl-myo-inositol <-> myo-Inositol + Stachyose

EC 2.4.1.67, galactinol---raffinose galactosyltransferase (SABIO-RK enzyme)
Other names: alpha-D-galactosyl-(1->3)-1D-myo-inositol:raffinose galactosyltransferase; galactinol-raffinose galactosyltransferase; stachyose synthetase; alpha-D-galactosyl-(1->3)-myo-inositol:raffinose galactosyltransferase
Class: Transferases > Glycosyltransferases > Hexosyltransferases